L-isoleucine biosynthesis in Salmonella heidelberg (strain SL476)

Class: Amino-acid biosynthesis

Sub-pathway: L-isoleucine from 2-oxobutanoate
Step 2 of 4: Ketol-acid reductoisomerase (NADP(+)), gene ilvC (SeHA_C4240), UniProt B4TB09, EC 1.1.1.86
  (2R)-2,3-dihydroxy-3-methylbutanoate + NADP(+) = (2S)-2-acetolactate + NADPH + H(+) [RHEA:22068]
  (2R,3R)-2,3-dihydroxy-3-methylpentanoate + NADP(+) = (S)-2-ethyl-2-hydroxy-3-oxobutanoate + NADPH + H(+) [RHEA:13493]
  Cofactors: Mg(2+)
  Function: Involved in the biosynthesis of branched-chain amino acids (BCAA). Catalyzes an alkyl-migration followed by a ketol-acid reduction of (S)-2-acetolactate (S2AL) to yield (R)-2,3-dihydroxy-isovalerate. In the isomerase reaction, S2AL is rearranged via a Mg-dependent methyl migration to produce 3-hydroxy-3-methyl-2-ketobutyrate (HMKB). In the reductase reaction, this 2-ketoacid undergoes a metal-dependent reduction by NADPH to yield (R)-2,3-dihydroxy-isovalerate.
  Evidence for the pathway: by sequence model
Step 3 of 4: Dihydroxy-acid dehydratase, gene ilvD (SeHA_C4235), UniProt B4TB04, EC 4.2.1.9
  (2R)-2,3-dihydroxy-3-methylbutanoate => 3-methyl-2-oxobutanoate + H2O [RHEA:24809]
  (2R,3R)-2,3-dihydroxy-3-methylpentanoate => (S)-3-methyl-2-oxopentanoate + H2O [RHEA:27694]
  Cofactors: [2Fe-2S] cluster, Mg(2+)
  Function: Functions in the biosynthesis of branched-chain amino acids. Catalyzes the dehydration of (2R,3R)-2,3-dihydroxy-3-methylpentanoate (2,3-dihydroxy-3-methylvalerate) into 2-oxo-3-methylpentanoate (2-oxo-3-methylvalerate) and of (2R)-2,3-dihydroxy-3-methylbutanoate (2,3-dihydroxyisovalerate) into 2-oxo-3-methylbutanoate (2-oxoisovalerate), the penultimate precursor to L-isoleucine and L-valine, respectively.
  Evidence for the pathway: by sequence model
